fumarate hydratase, class II
KEGG ortholog K01679
Symbol: fumC, FH
EC: 4.2.1.2

## Reactions catalysed
- (S)-Malate <=> Fumarate + H2O (R01082)

## Pathways
- Citrate cycle (TCA cycle) (map00020)
- Pyruvate metabolism (map00620)
- Carbon fixation pathways in prokaryotes (map00720)
- Metabolic pathways (map01100)
- Biosynthesis of secondary metabolites (map01110)
- Microbial metabolism in diverse environments (map01120)
- Carbon metabolism (map01200)
- Cushing syndrome (map04934)
- Pathways in cancer (map05200)
- Renal cell carcinoma (map05211)

## Modules
- Citrate cycle (TCA cycle, Krebs cycle) (M00009)
- Citrate cycle, second carbon oxidation, 2-oxoglutarate => oxaloacetate (M00011)
- Reductive citrate cycle (Arnon-Buchanan cycle) (M00173)
- 3-Hydroxypropionate bi-cycle (M00376)
- Methylcitrate cycle (M00982)

## Diseases
- Renal cell carcinoma (H00021)
- Multiple cutaneous and uterine leiomyomata (H00804)
- Diseases of the tricarboxylic acid cycle (H01022)
- Malignant paraganglioma (H01510)
- Uterine leiomyoma (H01640)
- Fumarase deficiency (H02004)
- Bilateral macronodular adrenal hyperplasia (H02049)

## Functional classification
- Enzymes > 4. Lyases > 4.2  Carbon-oxygen lyases > 4.2.1  Hydro-lyases > 4.2.1.2  fumarate hydratase

## Genes in model organisms
- Homo sapiens (human): FH
- Mus musculus (house mouse): Fh1
- Drosophila melanogaster (fruit fly): Fum4, Fum1, Fum2, Fum3
- Caenorhabditis elegans (nematode): fum-1
- Saccharomyces cerevisiae (budding yeast): FUM1
- Arabidopsis thaliana (thale cress): FUM1, FUM2
- Escherichia coli K-12 MG1655: fumC
- Bacillus subtilis subsp. subtilis 168: fumC
- Rattus norvegicus (rat): Fh
- Danio rerio (zebrafish): fh
- Schizosaccharomyces pombe (fission yeast): fum1
- Oryza sativa japonica (Japanese rice): 4332774
- Mycobacterium tuberculosis H37Rv: fum
- Pseudomonas aeruginosa PAO1: fumC2, fumC1
- Synechocystis sp. PCC 6803: fumC

## Cross-references
- COG: COG0114
- GO: 0004333

## References
- Tseng CP et al. Oxygen- and growth rate-dependent regulation of Escherichia coli fumarase (FumA, FumB, and FumC) activity. J Bacteriol 183:461-7 (2001) doi:10.1128/JB.183.2.461-467.2001
- Kinsella BT and Doonan S. Nucleotide sequence of a cDNA coding for mitochondrial fumarase from human liver. Biosci Rep 6:921-9 (1986) PMID:3828494
- Woods SA et al. Structural and functional relationships between fumarase and aspartase. Nucleotide sequences of the fumarase (fumC) and aspartase (aspA) genes of Escherichia coli K12. Biochem J 237:547-57 (1986) PMID:3541901
